KCNA5 (Homo sapiens): relations recorded in HumanCyc
Pathway Commons derived these pairs by rule from the database's reactions. Any PMIDs belong to those reactions, and may not test the pair.

KCNA5 catalyses a step that follows the step catalysed by SLC24A1.
KCNA5 catalyses a step that precedes the step catalysed by SLC24A1.
KCNA5 controls transport of the chemical potassium(1+) [PMID 9023774, 9230439, 9452476, 9831708, 10025409, 10219239 and 51 more].